MNXR147163: R01119

Reaction: CMP-N-acetyl-beta-neuraminate (MNXM1103953) = Colominate (MNXM740816)
Not balanced or not checked.
Compounds:
- CMP-N-acetyl-beta-neuraminate (MNXM1103953; chebi:57812), C20H29N4O16P, charge -2, SMILES CC(=O)N[C@H]1[C@H]([C@H](O)[C@H](O)CO)O[C@](OP(=O)([O-])OC[C@H]2O[C@@H](N3C=CC(N)=NC3=O)[C@H](O)[C@@H]2O)(C(=O)[O-])C[C@@H]1O
- Colominate (MNXM740816; seedM:cpd12619)

The same reaction in each source database:
- ModelSEED rxn05931 (R01119): CMP-N-acetylneuraminate = Colominate
